Cellular control of hyperglycemia
Hyperglycemia Associated With Targeted Oncologic Treatment: Mechanisms and Management. Jonathan W. Goldman, et al. Oncologist. 2016 Nov;21(11):1326-1336. PMC5189614, F1

Cellular control of hyperglycemia. Glucose homeostasis is maintained at a cellular level through activation of the intracellular PI3K/AKT/mTOR pathway downstream of IGF-1R and IR. These receptors, along with EGFR, can also activate the Ras/MAPK/ERK pathway, which plays a role in cellular proliferation and survival. Targeted therapies designed to inhibit cancer cell proliferation and promote apoptosis act on these pathways at multiple points (red circles).Abbreviations: EGF, epidermal growth factor; EGFR, epidermal growth factor receptor; IGF, insulin growth factor; IGF-1R, insulin growth factor receptor 1; IR, insulin receptor.

Text mining of the figure suggests these Homo sapiens genes: EGF, IGF1R, EGFR, GRB2, MTOR
